MNXR164566: reaction in the MetaNetX namespace

Reaction: 8beta-hydroxygermacra-1(10),4,11(13)-trien-12-oate + a reduced flavin + O2 = an oxidized flavin + 6alpha,8beta-hydroxygermacra-1(10),4,11(13)-trien-12-oate + H2O
Not balanced or not checked.
Compounds:
- 8beta-hydroxygermacra-1(10),4,11(13)-trien-12-oate (MNXM147885; chebi:142464), C15H21O3, charge -1, SMILES C=C(C(=O)[O-])[C@H]1C/C=C(\C)CC/C=C(\C)C[C@H]1O
- a reduced flavin (MNXM728238; chebi:62787), C12H11N4O2*, charge 0, SMILES [*]N1C2=CC(C)=C(C)C=C2NC2=C1NC(=O)NC2=O
- O2 (MNXM735438; chebi:15379), O2, charge 0, SMILES O=O
- an oxidized flavin (MNXM729100; chebi:60531), C12H8N4O2*, charge -1, SMILES [*]N1C2=CC(C)=C(C)C=C2N=C2C(=O)[N-]C(=O)N=C21
- 6alpha,8beta-hydroxygermacra-1(10),4,11(13)-trien-12-oate (MNXM746733; chebi:142466), C15H21O4, charge -1, SMILES C=C(C(=O)[O-])[C@H]1[C@H](O)/C=C(\C)CC/C=C(\C)C[C@H]1O
- H2O (WATER; mnx:WATER), H2O, charge 0, SMILES [H]O[H]

The same reaction in each source database:
- MetaCyc RXN-20052: 8beta-hydroxy-germacra-1(10),4,11(13)-trien-12-oate + a reduced [NADPH-hemoprotein reductase] + dioxygen => 6alpha,8beta-dihydroxy-germacra-1(10),4,11(13)-trien-12-oate + an oxidized [NADPH-hemoprotein reductase] + H2O
